Regulon: LexA regulon
Organism: Corynebacterium jeikeium K411
Source: RegPrecise 3
Regulator type: Transcription factor
Regulation mode: repressor
Size: 13 genes in 8 operons
Method: comparative genomics reconstruction; positions are relative to the first gene's start codon
Biological process: SOS response
Effector: DNA damage
Regulator family: LexA
Regulator locus tag: jk1106
Regulog: LexA - Corynebacteriaceae

Regulated operons:
- cg0713-dinP. Site: TAGAACACGTGTTCTA at -99 (score 5.4). Genes: cg0713 (jk1717): Conserved hypothetical protein; dinP (jk1716): DNA polymerase IV.
- sbcD-sbcC. Site: TCGAACCTTTGTTCTA at -122 (score 5.1). Genes: sbcD (jk1360): DNA repair exonuclease SbcD; sbcC (jk1359): ATPase involved in DNA repair.
- recA-recX. Site: TCGAACAAAGGTTCGT at -175 (score 4.6). Genes: recA (jk1116): Recombination protein RecA; recX (jk1115): Recombination regulator RecX.
- modC. Site: TAGAGCATATGTTCTA at -125 (score 4.7). Genes: modC (jk1858): Modification methylase NgoMIV (EC 2.1.1.37).
- dnaE2. Site: TAGAATATGTGTTCTA at -8 (score 5.2). Genes: dnaE2 (jk1709): Error-prone DNA polymerase.
- cg2381. Site: TGGAACATGTGTTCTA at -111 (score 5.5). Genes: cg2381 (jk0739): Conserved hypothetical protein.
- ruvC-ruvA-ruvB. Site: TAAAACACGTGTGCTA at -30 (score 4.7). Genes: ruvC (jk1056): Crossover junction endodeoxyribonuclease RuvC (EC 3.1.22.4); ruvA (jk1055): Holliday junction DNA helicase (EC 3.6.4.12) motor protein; ruvB (jk1054): holliday junction DNA helicase RuvB (EC 3.6.4.12).
- lexA. Sites: TAGATCACGTGTTCTA at -164 (score 5); TAGCACGCTTGTTCGA at -126 (score 4.4); TCGAACACATATACTA at -84 (score 4.6). Genes: lexA (jk1106): SOS-response repressor LexA.
